# ITGA5-ITGB1-FN-1-NOV complex

Organism: Homo sapiens
Source: CORUM
Purification: affinity chromatography technology; coimmunoprecipitation
Reference: PMID 12902636

The involvement of alpha5-beta1 in the process of endothelial cell adhesion to NOV was mediated by fibronectin.

Subunits (4):
- CCN3 (cellular communication network factor 3): CCN family member 3
- FN1 (fibronectin 1): Fibronectin
- ITGA5 (integrin subunit alpha 5): Integrin alpha-5
- ITGB1 (integrin subunit beta 1): Integrin beta-1

Synonyms: integrin complex
Functions: protein binding; cell adhesion
